Pathway figure: Stages of the Cancer Immunity Cycle where PD-1 Exerts Effects
Paper: Emerging concepts in PD-1 checkpoint biology. Kristen E. Pauken, et al. Semin Immunol. ;52:101480-101480. PMC8545711, F2

Caption: In the Cancer Immunity Cycle [], DCs in the tumor take up tumor antigens and traffic to the tumor draining LN (dLN), where they encounter rare naïve tumor antigen-specific (referred to as tumor-specific) CD8+ T cells. If the activation conditions are appropriate, these tumor-specific CD8+ T cells will become activated, proliferate and differentiate into effector cells. In the tumor dLN, the PD-1 pathway plays a critical role in regulating initial T cell priming and effector differentiation. Loss of PD-1 signals promotes T cell expansion and effector differentiation within the tumor dLN. Following activation, T cells traffic to the tumor through the blood. Because the blood is a major route of immune cell trafficking, it is useful for assaying anti-tumor T cell responses en route to the tumor. New CD8+ T cell clones trafficking from blood to the tumor are associated with better responses to anti-PD-1. In the tumor, the PD-1 pathway inhibits both CD8+ T cells and Treg cells. Recruitment of new CD8+ T cells from the periphery into the tumor is associated with better responses to PD-1 blockade, and loss of PD-1 signals has a greater impact on the proliferation of progenitor-like exhausted T cells (TEX) than terminally exhausted TEX. The outcome of PD-1 blockade is a balance between enhanced CD8+ T cell responses and increased Treg suppressive activity, and protective anti-tumor immune responses following PD-1 blockade are often associated with an increased ratio of CD8+ T cells to Treg cells numerically. Abbreviations used in the Figure: PD-1 = Programmed Death-1, TEX = exhausted CD8+ T cells, dLN = tumor draining lymph node. This Figure was created with BioRender.com.
